Zetomipzomib
KEGG drug group DG03252

## Members
D12512  Zetomipzomib (USAN/INN)
D12513  Zetomipzomib maleate (USAN)
